Curated chemical-gene interactions, Comparative Toxicogenomics Database
Organism: Rhopalosiphum padi

The compound results in increased expression of mRNA:
- ABCC1 (PMID 27110952)

Effects on cell and tissue processes:
- [the compound results in increased positive regulation of transferase activity] which results in increased glutathione transferase activity, in Tissues (PMID 30371799)
- the compound results in increased positive regulation of transferase activity, in Tissues (PMID 30371799)
- [Verapamil results in increased response to insecticide] which results in increased susceptibility to the compound, in Tissues (PMID 27110952)

Compound: imidacloprid (MeSH C082359)
